Relations of Homo sapiens RPSAP47 in Comparative Toxicogenomics Database, through Pathway Commons
This database curates links between chemicals and genes. Its gene-to-gene pairs are inferred by rule, often only because both genes are linked to the same chemical, so the cited papers may not show a direct effect.

RPSAP47 has its expression controlled by INS [PMID 28628672].
RPSAP47 is affected by 3-isobutyl-1-methyl-7H-xanthine [PMID 28628672]; aristolochic acid A [PMID 33212167]; bisphenol A [PMID 28628672]; bisphenol F [PMID 28628672]; dexamethasone [PMID 28628672]; indometacin [PMID 28628672]; sodium arsenite [PMID 34032870].